Compound: Celabenzine
KEGG compound C10578

## Properties
- Formula: C23H29N3O2
- Exact mass: 379.2260
- Mol weight: 379.49

## Cross-references
- CAS: 53938-08-2
- PubChem: 12761
- KNApSAcK: C00002322
- NIKKAJI: J10.816B
